Category: Anion exchanger (TC 2.A.31)
Organism: Homo sapiens
Source: UniProt family, family

Members (10):
SLC4A1, SLC4A10, SLC4A11, SLC4A2, SLC4A3, SLC4A4, SLC4A5, SLC4A7, SLC4A8, SLC4A9